B4GALNT1, beta-1,4-N-acetyl-galactosaminyl transferase 1 (Homo sapiens)
============================================================

Lipid-related gene in the LIPID MAPS Proteome Database (LMP002758). Gene ID 2583. UniProt Q00973.

Synonyms: GALGT; GALNACT; GalNAc-T; SPG26
Map Location: 12q13.3
EC Number: 2.4.1.92
Summary: GM2 and GD2 gangliosides are sialic acid-containing glycosphingolipids. GalNAc-T is the enzyme involved in the biosynthesis of G(M2) and G(D2) glycosphingolipids. GalNAc-T catalyzes the transfer of GalNAc into G(M3) and G(D3) by a beta-1,4 linkage, resulting in the synthesis of G(M2) and G(D2), respectively. Three transcript variants encoding different isoforms have been found for this gene. [provided by RefSeq, Feb 2013]
Catalytic Activity: UDP-N-acetyl-alpha-D-galactosamine + O-(N- acetyl-alpha-neuraminyl)-(2->3)-O-beta-D-galactopyranosyl-(1->4)- beta-D-glucopyranosyl-(1<->1)-ceramide = UDP + O-2-(acetylamino)- 2-deoxy-beta-D-galactopyranosyl-(1->4)-O-(N-acetyl-alpha- neuraminyl-(2->3))-O-beta-D-galactopyranosyl-(1->4)-beta-D- glucopyranosyl-(1<->1)-ceramide.
Disease: Spastic paraplegia 26, autosomal recessive (SPG26) [MIM
Function: Involved in the biosynthesis of gangliosides GM2, GD2 and GA2.
Pathway: Protein modification; protein glycosylation.
Similarity: Belongs to the glycosyltransferase 2 family.
Subcellular Location: Golgi apparatus membrane; Single-pass type II membrane protein.
Subunit: Homodimer; disulfide-linked.
KEGG pathways: Glycosphingolipid biosynthesis - ganglio series; Metabolic pathways
GO function: (N-acetylneuraminyl)-galactosylglucosylceramide N-acetylgalactosaminyltransferase activity (TAS)
GO process: carbohydrate metabolic process (TAS); cell death (IEA); ganglioside biosynthetic process (IEA); glycosphingolipid metabolic process (TAS); lipid glycosylation (IEA); lipid storage (IEA); protein glycosylation (IEA); spermatogenesis (IEA)
GO component: integral component of Golgi membrane (IEA); membrane (TAS); plasma membrane (IEA)
Domains: Ganglioside GM2 synthase; Glycosyltransferase 2-like; Nucleotide-diphospho-sugar transferases